# High-throughput cluster 225
Organism: Saccharomyces cerevisiae S288C
Source: YHTP2008, clusters from affinity purification and mass spectrometry

Subunits:
UBP13
YOL087C